Pathway figure: Functions and mechanisms of cytosolic phospholipase A2 in central nervous system trauma
Paper: Functions and mechanisms of cytosolic phospholipase A2 in central nervous system trauma. Hao-Jie Zhang, et al. Neural Regen Res. 2023 Feb;18(2):258-266. PMC9396495, F2
Possible Homo sapiens genes, matched automatically to the figure's text: C2, CTSB, CTSO, LTB, LPA
Possible Mus musculus genes, matched automatically to the figure's text: C2, Ctsb, Ctso, ras, Paf, Ltb

Caption: Graphical presentation of the mechanism of cPLA2 in traumatic brain and spinal cord injuries.The extracellular signal molecule binds to its corresponding G-protein-coupled receptor to activate PLC. PLC cleaves the PIP2 in the cell membrane into DAG and IP3 and then activates PKC to cause a cascade reaction, which opens the calcium channel of the cell membrane and increases the intracellular calcium ion concentration. In addition, a second injury promotes cPLA2 phosphorylation through the ras-MAPK signaling pathway. The increased intracellular calcium promotes the binding of the C2 domain of cPLA2 to membrane phospholipids. Phosphorylated cPLA2 hydrolyses membrane phospholipids, producing downstream products (AA, Ly-so, and their subsequent metabolites) that trigger neuroinflammation. Phosphorylated cPLA2 simultaneously binds to the lysosomal membrane, resulting in increased permeability of the lysosomal membrane. Lysosomal enzymes (CTSB, CTSD) exosmose to degrade TFAM and impair mitochondrial function. Exosmotic lysosomal enzymes break down digestive cells and cause neuronal cell death. Damaged lysosomal enzymes prevent the binding of lysosomal enzymes to autophagosomes and thus hinder the progress of autophagy. [Ca2+]i: Intracellular calcium concentration; AA: arachidonic acid; CTSB: cathepsin B; CTSD: cathepsin D; DAG: diacylglycerol; IP3: inositol triphosphate; LPA: lysophosphatidic acid; LTB4: leukotriene B4; LXA4: lipoxin A4; Ly-so: lysophospholipids; MAPK: mitogen-activated protein kinase; PAF: platelet-activating factor; PGE2: prostaglandin E2; PIP2: phosphati-dylinositol-4,5-bisphosphate; PKC: protein kinase C; PLC: phospholipase C; S-1-P: sphingosine 1 phosphate; TFAM: transcription factor A; TXA2: thromboxane 2.
